Putative 6-phosphofructo-2-kinase/fructose-2,6-biphosphatase YLR345W (YLR345W, UniProt Q06137); also called 6-phosphofructo-2-kinase, Fructose-2,6-bisphosphatase

Organism: Saccharomyces cerevisiae S288C
EC: 2.7.1.105, 3.1.3.46
Location: Cytoplasm
General function: Involved in catalytic activity
Specific function: Synthesis and degradation of fructose 2,6-bisphosphate

Pathways
Fructose and mannose metabolism (ec00051)

Metabolites
D-Fructose 2,6-bisphosphate; Fructose 6-phosphate; Adenosine triphosphate; water; phosphate; ADP

Gene Ontology
Function: catalytic activity; phosphofructokinase activity; transferase activity; 6-phosphofructo-2-kinase activity; transferase activity, transferring phosphorus-containing groups; binding; nucleoside binding; purine nucleoside binding; adenyl nucleotide binding; adenyl ribonucleotide binding; ATP binding; phosphotransferase activity, alcohol group as acceptor
Process: small molecule metabolic process; alcohol metabolic process; monosaccharide metabolic process; hexose metabolic process; metabolic process; fructose metabolic process; fructose 2,6-bisphosphate metabolic process

References
PMID 9169871, PMID 14562095, PMID 14562106, PMID 15494396, PMID 17563356, PMID 18407956